V-type proton ATPase subunit S1 (gene ATP6AP1, UniProt P40682, BMDBP00768)

Organism: Bos taurus
Type: enzyme
General function: Involved in ATP binding
Specific function: Accessory subunit of the proton-transporting vacuolar (V)-ATPase protein pump, which is required for luminal acidification of secretory vesicles. Guides the V-type ATPase into specialized subcellular compartments, such as neuroendocrine regulated secretory vesicles or the ruffled border of the osteoclast, thereby regulating its activity. Involved in membrane trafficking and Ca(2+)-dependent membrane fusion. May play a role in the assembly of the V-type ATPase complex. In aerobic conditions, involved in intracellular iron homeostasis, thus triggering the activity of Fe(2+) prolyl hydroxylase (PHD) enzymes, and leading to HIF1A hydroxylation and subsequent proteasomal degradation (By similarity).

Associated metabolites
Hydrogen